MTFR1 (mitochondrial fission regulator 1)
Signalling relations curated in SPIKE. Organism: Homo sapiens.

- Upstream: ATM regulates (effect not stated) MTFR1 by phosphorylation [Matsuoka 2007, PMID 17525332]
- Interacts with: PIN1 (Y2H) [PMID 16169070, 17145710]